# Transferred to 3.4.11.1
EC 3.4.1.1
Class: Hydrolases > Acting on peptide bonds (peptidases) > alpha-Amino-acyl-peptide hydrolases (deleted sub-subclass)

[Comment]
* Transferred entry: leucyl aminopeptidase. Now EC 3.4.11.1, leucyl aminopeptidase

[History]
* EC 3.4.1.1 created 1961, deleted 1972
